Reaction catalysed:
- L-phenylalanine + NAD(+) + H2O = 3-phenylpyruvate + NH4(+) + NADH + H(+)
Rhea reactions: L-phenylalanine + NAD(+) + H2O = 3-phenylpyruvate + NH4(+) + NADH + H(+) (RHEA:21408)
Pathways recorded on its proteins:
- Amino-acid biosynthesis; L-phenylalanine biosynthesis; L-phenylalanine from phenylpyruvate (PDH route) (7)

Swiss-Prot proteins (8 in 8 organisms):
- Bacillus thermotolerans (Quasibacillus thermotolerans): QY95_00856 (A0A0F5HSE8)
- Caldalkalibacillus thermarum (strain TA2.A1): CathTA2_2466 (F5L9G2)
- Lysinibacillus sphaericus (Bacillus sphaericus): pdh (P23307)
- Pseudobacillus badius (Bacillus badius): pdh (Q59224)
- Rhodococcus jostii (strain RHA1): RHA1_ro01628 (Q0SG95)
- Rhodococcus sp: pdh (Q59771)
- Sporosarcina ureae: pdh (P97014)
- Thermoactinomyces intermedius: pdh (P22823)

This is EC 1.4.1.20, phenylalanine dehydrogenase.
Other names: L-phenylalanine dehydrogenase; PheDH
Class: Oxidoreductases (EC 1.-.-.-) > Acting on the CH-NH2 group of donors (EC 1.4.-.-) > With NAD(+) or NADP(+) as acceptor (EC 1.4.1.-)
Comments:
- The enzymes from Bacillus badius and Sporosarcina ureae are highly specific for L-phenylalanine; that from Bacillus sphaericus also acts on L-tyrosine.
